Organism: Homo sapiens
Source: PhosphoSitePlus kinase-substrate dataset
Notation: residue and position, then seven residues on each side, with modifiable residues in lower case

Substrates (7):
- AR (androgen receptor): S579 YGALTCGsCKVFFKR in zf-C4 (in vivo and in vitro)
- CTBP1 (C-terminal binding protein 1): S100 RIIVRIGsGFDNIDI in 2-Hacid_dh (in vitro); S158 REGTRVQsVEQIREV in 2-Hacid_dh_C; 2-Hacid_dh (in vitro)
- CTBP2 (C-terminal binding protein 2): S164 REGTRVQsVEQIREV in 2-Hacid_dh_C; 2-Hacid_dh (in vitro)
- ITGB1BP1 (integrin subunit beta 1 binding protein 1): S10 RKGKKRHssSsSQSS in ICAP-1_inte_bdg (in vivo)
- LIMK1 (LIM domain kinase 1): T508 PDRKKRYtVVGNPYW in PK_Tyr_Ser-Thr (in vitro); T508 PDRKKRYtVVGNPYW in PK_Tyr_Ser-Thr (in vivo, mouse kinase)
- MDM2 (MDM2 proto-oncogene): S186 RQRkRHksDsIsLsF (in vivo and in vitro); T158 HLVSRPstSsRRRAI (in vivo and in vitro)
- PACSIN1 (protein kinase C and casein kinase substrate in neurons 1): S346 SQAGDRGsVssYDRG (in vivo)

Kinase: PAK6 (p21 (RAC1) activated kinase 6)
